Organism: Homo sapiens

Steps (the source gives no order):

Reaction 1: Tachykinin receptor 1 (NK1) binds to substance P
Substance P (Harmar AJ et al, 1986) is an neuropeptide, 11 amino-acids in length, that acts as a neurotransmitter for pain response neurons. It does this by binding to its endogenous receptor neurokinin 1 (NK1R, substance P receptor) which belongs to the tachykinin receptor sub-family of GPCRs (Takeda Y et al, 1991).
TAC1(58-68) [extracellular region] + TACR1 [plasma membrane] -> TACR1:TAC1(58-68) [plasma membrane]
Where:
  TACR1:TAC1(58-68) = complex of TAC1(58-68), TACR1
PMID: 3770210, 1718267

Reaction 2: Tachykinin receptor 3 (NK3) binds to neurokinin B
Neurokinin B peptide (NKB) (Torricelli M et al, 2007) is a tachykinin-related neuropeptide that is highly expressed in the placenta.It can bind to its receptor, NK3 (Huang RR et al, 1992), which is associated with G proteins that activate a phosphatidylinositol-calcium second messenger system. Elevated levels of NKB in early pregnancy may be an indicator of hypertension and pre-eclampsia (Page NM et al, 2000), and treatment with certain neurokinin receptor antagonists may be useful in alleviating the symptoms.
TACR3 [plasma membrane] + TAC3 [extracellular region] -> TACR3:TAC3 [plasma membrane]
Where:
  TACR3:TAC3 = complex of TACR3, TAC3
PMID: 1374246, 17561251, 10866201

Reaction 3: Tachykinin receptor 2 (NK2) binds to nuerokinin A
Neurokinin A (substance K) (Gerard NP et al, 1990) is a peptide neurotransmitter of the tachykinin family which can act as a mediator in human airway and gastrointestinal tissues. Neurokinin A acts via the substance K receptor (NK-2 receptor) (Harmar AJ et al, 1986), believed to be localized on smooth muscle cells and pharmacologically coupled to a GTP-binding protein.
TACR2 [plasma membrane] + TAC1(98-107) [extracellular region] -> TACR2:TAC1(98-107) [plasma membrane]
Where:
  TACR2:TAC1(98-107) = complex of TACR2, TAC1(98-107)
PMID: 3770210, 2173708

Genes (5): TAC1, TAC3, TACR1, TACR2, TACR3

These steps make up the pathway: Tachykinin receptors bind tachykinins
Reactome R-HSA-380095

Part of: Peptide ligand-binding receptors

Tachykinin peptides are one of the largest family of neuropeptides, so named due to their ability to rapidly induce contraction of gut tissue. Tachykinins excite neurons, elicit behavioural responses, are potent vasodilators and contract many smooth muscles. The tachykinin family is characterized by a common C-terminal sequence, Phe-X-Gly-Leu-Met-NH2 (where X can be either an aromatic or an aliphatic amino acid) and are ten to twelve residues long.
These peptides elicit their effects via the tachykinin receptors, of which there are three types in humans (NK1,2 and 3). There are two human tachykinin peptide genes in humans, TAC1 and TAC3. TAC1 encodes substance P and substance K while TAC3 encodes neurokinin B.
Antagonists of these receptors are promising candidates for classes of antidepressants, anxiolytics and antipsychotics.
PMID: 16918325, 15224188